probable secretion protein (PA3360)

Organism: Pseudomonas aeruginosa PAO1
Location: Cytoplasmic Membrane
General function: transmembrane transport

Gene Ontology:
Component: membrane
Process: transmembrane transport